MNXR158623: 3-Hydroxyacyl Coenzyme A Dehydrogenase

Reaction: NADH + H(+) + 3-Oxoheneicosanoyl Coenzyme A = 3-Hydroxyheneicosanoyl Coenzyme A + NAD(+)
Mass and charge balanced.

The same reaction in each source database:
- BiGG HMR_3172 (3-Hydroxyacyl Coenzyme A Dehydrogenase): H+ + Nicotinamide adenine dinucleotide - reduced + 3-Oxoheneicosanoyl Coenzyme A = Nicotinamide adenine dinucleotide + 3-Hydroxyheneicosanoyl Coenzyme A
- VMH HMR_3172: Nicotinamide adenine dinucleotide + 3-Hydroxyheneicosanoyl Coenzyme A => h + Nicotinamide adenine dinucleotide - reduced + 3-Oxoheneicosanoyl Coenzyme A
